krit1 (ZFIN:ZDB-GENE-030131-555)
Organism: Danio rerio
Type: Gene Ontology causal activity model

Annotated activities:
- krit1 acts causally upstream of or within heart morphogenesis [PMID 17531218]
- krit1 acts causally upstream of or within atrioventricular valve morphogenesis [PMID 29364115]
- krit1 acts causally upstream of or within heart development [PMID 23007647]
- krit1 acts causally upstream of or within negative regulation of endothelial cell differentiation [PMID 17531218]
- krit1 acts causally upstream of or within angiogenesis [PMID 21562623]
- krit1 acts causally upstream of or within heart contraction [PMID 26540726]
- krit1 acts causally upstream of or within endothelial cell morphogenesis [PMID 18469344]
- krit1 acts causally upstream of or within anterior/posterior axis specification [PMID 26540726]
- krit1 acts causally upstream of or within blood vessel development [PMID 24990152]
- krit1 acts causally upstream of or within blood vessel morphogenesis [PMID 17531218]
- krit1 acts causally upstream of or within vacuole organization [PMID 20926893]
- krit1 acts causally upstream of or within blood vessel lumenization [PMID 20926893]
- krit1 acts causally upstream of or within vasculogenesis [PMID 18469344]